# H+-translocating diphosphatase
KEGG ortholog K23025
Symbol: AVP
EC: 7.1.3.1

Functional classification
  KEGG Orthology (KO) > Brite Hierarchies > Protein families: signaling and cellular processes > Transporters
  Enzymes > 7. Translocases > 7.1  Catalysing the translocation of protons > 7.1.3  Linked to the hydrolysis of diphosphate > 7.1.3.1  H+-exporting diphosphatase
  Transporters > Other transporters > Primary active transporters

Genes in model organisms
  Arabidopsis thaliana (thale cress): AVP1, VHP2;2, VP2
  Oryza sativa japonica (Japanese rice): 4326846, 4328526, 4329579, 4331044, 4337864, 4340298, 4341645

Cross-references
  GO: 0009678
  TC: 3.A.10.1 3.A.10.2

References
  Sarafian V et al. Molecular cloning and sequence of cDNA encoding the pyrophosphate-energized vacuolar membrane proton pump of Arabidopsis thaliana. Proc Natl Acad Sci U S A 89:1775-9 (1992) PMID:1311852
  Drozdowicz YM et al. AVP2, a sequence-divergent, K(+)-insensitive H(+)-translocating inorganic pyrophosphatase from Arabidopsis. Plant Physiol 123:353-62 (2000) doi:10.1104/pp.123.1.353
